Biogenesis and function of miRNAs
miRNA-Mediated Regulation of γ-Globin to β-Globin Switching: Therapeutic Potential in β-Hemoglobinopathies. Daniah Alotaibi, et al. Int J Mol Sci. 2026 Feb;27(3). PMC12897730, F1

Biogenesis and function of miRNAs. miRNA genes are transcribed by RNA polymerase II into primary transcripts (pri-miRNAs), which undergo processing through either the canonical pathway (the Drosha complex in the nucleus) or non-canonical pathways (the spliceosome). The resulting precursor miRNAs (pre-miRNAs) are exported to the cytoplasm by Exportin-5 through the nuclear pore complex. In the cytoplasm, Dicer further processes pre-miRNAs into double-stranded miRNA duplexes. One strand of the duplex (the guide strand) is loaded into the RNA-induced silencing complex (RISC) containing Argonaute proteins (AGO2). Mature RISC–miRNA complexes regulate target mRNAs by promoting translation suppression or mRNA cleavage and degradation, while the passenger strand is degraded
